The alternative oxidase (AOX) pathway in mitigating the effects of climate change and improving plant growth
Does the alternative respiratory pathway offer protection against the adverse effects resulting from climate change?. Igor Florez-Sarasa, et al. J Exp Bot. 2020 Jan 7;71(2):465-469. PMC6946008, F1

The role of the alternative oxidase (AOX) pathway in mitigating the effects of climate change and improving plant growth. Environmental, human, and microbial activities lead to increased greenhouse gases (GHGs). These GHGs can elevate ROS and RNS directly or directly via inducing various stresses. AOX can reduce excess ROS and RNS while maintaining energy and carbon balance to improve plant growth. In the inset, a schematic representation of the plant mitochondrial electron transport chain (mETC) is shown. The mETC contains the classical components involved in oxidative phosphorylation [I, II, III, IV (or cytochrome oxidase, COX), and V], which yields ATP. Complexes I, III, III, and IV are also sources of superoxide (O2–) and nitric oxide (NO), which can be transformed into other ROS and RNS. The AOX is inserted at the inner mitochondrial membrane (IMM) and diverts electrons from the ubiquinone (UQ) pool by reducing O2 to H2O without proton (H+) translocation into the intermembrane space (IMS). In this way, the AOX can stabilize the reduction level of the UQ pool and other mETC components, thus preventing the formation of O2– and NO. At the same time, the AOX activity renders respiration independent of adenylate control, thus allowing the reoxidation of matrix and extramitochondrial NAD(P)H under high-energy charge or COX restriction. Several physiological situations can require the action of AOX to maintain or enhance the activities of the TCA cycle and other cellular metabolic processes under energy and carbon imbalance. Yellow and red boxes indicate induced and reduced molecule levels or processes by the action of AOX, respectively.

Possible Homo sapiens genes, matched automatically to the figure's text: COX4I1, COX6A1, COX6A2, COX6B1, COX7A1, COX7A2, COX8A, COX10, COX11, COX5A, COX17, COX4I2, COX8C, COX5B, COX7B, COX15, COX6B2, COX7B2
